Organism: Homo sapiens
Source: OmniPath curated transcription factor targets

Targets, with the resources that list them (4):
- PER2 (period circadian regulator 2): CollecTRI, DoRothEA, ExTRI, GEREDB, KEGG, TRRUST; PMID 11441147, 16636276, 17660446, 22039518
- PER1 (period circadian regulator 1): CollecTRI, DoRothEA, ExTRI, GEREDB, JASPAR, KEGG, TRRUST; PMID 11441147, 17660446, 20817722
- CRY2 (cryptochrome circadian regulator 2): ARACNe-GTEx, CollecTRI, DoRothEA, KEGG, TRRUST; PMID 17660446
- CRY1 (cryptochrome circadian regulator 1): CollecTRI, DoRothEA, ExTRI, KEGG, TRRUST; PMID 11441147, 17660446

Transcription factor: NPAS2 (neuronal PAS domain protein 2)
